Hypochondroplasia
KEGG disease H02068
Category: Congenital malformation

Hypochondroplasia is an autosomal dominant skeletal dysplasia with rhizomelic short stature. Skeletal features are similar to but milder than those seen in achondroplasia. Mutations in fibroblast growth factor receptor (FGFR3) cause hypochondroplasia.

[Genes]
- FGFR3 (fibroblast growth factor receptor 3)

[Pathways]
- MAPK signaling pathway (hsa04010)
- Ras signaling pathway (hsa04014)
- Rap1 signaling pathway (hsa04015)
- PI3K-Akt signaling pathway (hsa04151)
- Regulation of actin cytoskeleton (hsa04810)

[Parent group]
- FGFR3-related short limb skeletal dysplasia

[Classification]
- Human diseases in ICD-11 classification > 20 Developmental anomalies > Multiple developmental anomalies or syndromes > LD24  Syndromes with skeletal anomalies as a major feature

[Cross-references]
- ICD-11: LD24.01
- MeSH: C562937
- OMIM: 146000

[References]
- Bellus GA et al. A recurrent mutation in the tyrosine kinase domain of fibroblast growth factor receptor 3 causes hypochondroplasia. Nat Genet 10:357-9 (1995) PMID:7670477
- Leroy JG et al. Acanthosis nigricans in a child with mild osteochondrodysplasia and K650Q mutation in the FGFR3 gene. Am J Med Genet A 143A:3144-9 (2007) doi:10.1002/ajmg.a.31966
